Relations of Homo sapiens HDAC2-AS2 in Comparative Toxicogenomics Database, through Pathway Commons

HDAC2-AS2 is affected by sodium arsenite [PMID 34032870].